A KEGG ortholog group

[Functional classification]
  KEGG Orthology (KO) > Brite Hierarchies > Protein families: genetic information processing > Chromosome and associated proteins
  Enzymes > 2. Transferases > 2.3  Acyltransferases > 2.3.1  Transferring groups other than aminoacyl groups > 2.3.1.48  histone acetyltransferase
  Chromosome and associated proteins > Eukaryotic type > Histone modification proteins > HAT complexes > SAS complex

The ortholog described above: histone acetyltransferase SAS2
KEGG ortholog K11401
Symbol: SAS2
EC: 2.3.1.48

[Genes in model organisms]
  Saccharomyces cerevisiae (budding yeast): SAS2

[Cross-references]
  GO: 0004402

[References]
  Sutton A et al. Sas4 and Sas5 are required for the histone acetyltransferase activity of Sas2 in the SAS complex. J Biol Chem 278:16887-92 (2003) PMID:12626510
